Relations of Homo sapiens SPATA42 in Comparative Toxicogenomics Database, through Pathway Commons

SPATA42 is affected by (+)-catechin [PMID 24763279].